MNXR156739: EX dachi

Reaction: Diacetylchitobiose [side 1] = Diacetylchitobiose [side 2]
Mass and charge balanced. Transport between compartments.
Compounds:
- Diacetylchitobiose (MNXM1092758; biggM:dachi)

The same reaction in each source database:
- BiGG EX_dachi_e (EX dachi): Diacetylchitobiose [model boundary] = Diacetylchitobiose [extracellular]
